MNXR152186: LPSSYN HP

Reaction: 5 UDP + 3 GDP + ADP + Lipopolysacharide Hp specific = 2 UDP-N-acetyl-alpha-D-glucosamine + 2 UDP-alpha-D-galactose + ADP-D-glycero-beta-D-manno-heptose + Core lps hp + UDP-alpha-D-glucose + 3 GDP-L-fucose
Not balanced or not checked.

The same reaction in each source database:
- BiGG LPSSYN_HP (LPSSYN HP): ADP C10H12N5O10P2 + 3 GDP C10H12N5O11P2 + 5 UDP C9H11N2O12P2 + Lipopolysacharide Hp specific = ADP-D-glycero-D-manno-heptose + 3 GDP-L-fucose + 2 UDP-N-acetyl-D-glucosamine + UDPglucose + 2 UDPgalactose + Core lps hp
